MNXR187228: reaction in the MetaNetX namespace

Reaction: Oxidized-Azurins + e(-) = Reduced-Azurins
Not balanced or not checked.

The same reaction in each source database:
- ModelSEED rxn47030: e- + Oxidized-Azurins = Reduced-Azurins
